MNXR204587: reaction in the MetaNetX namespace

Reaction: PMF (MNXM01) [side 1] + 3-(2,3-dihydroxyphenyl)propanoate (MNXM826) [side 1] = PMF (MNXM01) [side 2] + 3-(2,3-dihydroxyphenyl)propanoate (MNXM826) [side 2]
Mass and charge balanced. Transport between compartments.
Compounds:
- PMF (MNXM01; mnx:PMF), H, charge 1, SMILES [H+]
- 3-(2,3-dihydroxyphenyl)propanoate (MNXM826; chebi:46951), C9H9O4, charge -1, SMILES O=C([O-])CCC1=C(O)C(O)=CC=C1

The same reaction in each source database:
- VMH DHPPPNt2r: h [extracellular] + 3-(2,3-Dihydroxyphenyl)propanoate [extracellular] => h [cytosol] + 3-(2,3-Dihydroxyphenyl)propanoate [cytosol]
- VMH DHPPPNt2rpp: h [periplasm] + 3-(2,3-Dihydroxyphenyl)propanoate [periplasm] => h [cytosol] + 3-(2,3-Dihydroxyphenyl)propanoate [cytosol]
